Enzyme: 1,2-diacylglycerol 3-alpha-glucosyltransferase
EC 2.4.1.337
Class: Transferases > Glycosyltransferases > Hexosyltransferases
Systematic name: UDP-alpha-D-glucose:1,2-diacyl-sn-glycerol 3-alpha-D-glucosyltransferase
Also called: mgs (gene name); UDP-glucose:diacylglycerol glucosyltransferase; UDP-glucose:1,2-diacylglycerol glucosyltransferase; uridine diphosphoglucose-diacylglycerol glucosyltransferase; UDP-glucose-diacylglycerol glucosyltransferase; UDP-glucose:1,2-diacylglycerol 3-D-glucosyltransferase; UDP-glucose:1,2-diacyl-sn-glycerol 3-D-glucosyltransferase; 1,2-diacylglycerol 3-glucosyltransferase (ambiguous)

Reaction:
* UDP-alpha-D-glucose + a 1,2-diacyl-sn-glycerol = UDP + a 1,2-diacyl-3-O-(alpha-D-glucopyranosyl)-sn-glycerol

Reactions in KEGG:
* UDP-glucose + 1,2-Diacyl-sn-glycerol <=> UDP + 1,2-Diacyl-3-alpha-D-glucosyl-sn-glycerol (R10850)
* UDP-D-glucose + 1,2-Diacyl-sn-glycerol <=> UDP + alpha-Glc-DAG (R12902)

Substrates:
* UDP-alpha-D-glucose; 1,2-diacyl-sn-glycerol

Products:
* UDP; 1,2-diacyl-3-O-(alpha-D-glucopyranosyl)-sn-glycerol

Pathways:
* Teichoic acid biosynthesis (map00552)
* Glycerolipid metabolism (map00561)
* Metabolic pathways (map01100)

Comment:
* The enzyme from the bacterium Acholeplasma laidlawii, which lacks a cell wall, produces the major non-bilayer lipid in the organism. The enzyme from the bacterium Agrobacterium tumefaciens acts under phosphate deprivation, generating glycolipids as surrogates for phospholipids. The enzyme belongs to the GT4 family of configuration-retaining glycosyltransferases. Many diacylglycerols with long-chain acyl groups can act as acceptors. cf. EC 2.4.1.336, monoglucosyldiacylglycerol synthase.

Orthologs:
* 1,2-diacylglycerol 3-alpha-glucosyltransferase (mgs, bgsB, K19002)
* 1,2-diacylglycerol 3-alpha-glucosyltransferase/glucuronosyltransferase (K27597)

History:
* EC 2.4.1.337 created 2015

References:
* Karlsson OP et al. Lipid dependence and basic kinetics of the purified 1,2-diacylglycerol 3-glucosyltransferase from membranes of Acholeplasma laidlawii. J Biol Chem 272:929-36 (1997) PMID:8995384
* Li L et al. Irreversible binding and activity control of the 1,2-diacylglycerol 3-glucosyltransferase from Acholeplasma laidlawii at an anionic lipid bilayer surface. Biochemistry 42:9677-86 (2003) PMID:12911309
* Berg S et al. Sequence properties of the 1,2-diacylglycerol 3-glucosyltransferase from Acholeplasma laidlawii membranes. Recognition of a large group of lipid glycosyltransferases in eubacteria and archaea. J Biol Chem 276:22056-63 (2001) PMID:11294844
* Semeniuk A et al. A bifunctional glycosyltransferase from Agrobacterium tumefaciens synthesizes monoglucosyl and glucuronosyl diacylglycerol under phosphate deprivation. J Biol Chem 289:10104-14 (2014) PMID:24558041
